Caption: Biogenesis and function of piRNAs. (A) Biogenesis of piRNAs: Biogenesis of piRNA occurs through primary and secondary pathways (ping-pong cycle). In the primary pathway, piRNA precursors are transcribed from piRNA clusters by RNA polymerase 2 (RNA Pol2). Antisense primary piRNAs are cleaved, trimmed into short fragments, and their 3′ ends are 2′-O-methylated and then loaded onto PIWI family proteins. In the secondary amplification pathways, also known as the ping-pong cycle, PIWI proteins associate with antisense piRNA and cleave piRNA precursors in the sense strand, or PIWI proteins associate with sense piRNA and cleave antisense piRNA precursors in the sense strand. The incorporated RNA is therefore processed into a mature secondary piRNA by trimming and modification, likely by the same mechanisms that generate a primary piRNA. (B) The biological functions of piRNAs: In the nucleus, PIWI–piRNA complexes can repress the transposon expression by methylation of the transposon region or chromatin modification around the transposon region. In the cytoplasm, piRNAs can facilitate mRNA maturation, cause cleavage of mRNAs through a miRNA-like mechanism, and degrade retrotransposon-associated mRNAs.
Paper: Small Non-Coding-RNA in Gynecological Malignancies. Shailendra Kumar Dhar Dwivedi, et al. Cancers (Basel). 2021 Mar;13(5):1085. PMC7961667, F1
Pathway figure: Small Non-Coding-RNA in Gynecological Malignancies
